A compound

## Properties
Formula: C27H34O10
Exact mass: 518.2152
Mol weight: 518.55

## Classification
Phytochemical compounds > Terpenoids > Sesquiterpenoids (C15) > Germacrenes

The compound described above: Provincialin
KEGG compound C09533

## Cross-references
CAS: 40328-96-9
PubChem: 11724
ChEBI: 8599
KNApSAcK: C00003354
NIKKAJI: J18.413F
